Reaction catalysed:
- quercetin 3-sulfate + 3'-phosphoadenylyl sulfate = quercetin 3,4'-bissulfate + adenosine 3',5'-bisphosphate + H(+)
Rhea reactions: quercetin 3-sulfate + 3'-phosphoadenylyl sulfate = quercetin 3,4'-bissulfate + adenosine 3',5'-bisphosphate + H(+) (RHEA:17205)

Swiss-Prot proteins (1 in 1 organisms):
- Flaveria chlorifolia (Clasping yellowtops): P52837

This is EC 2.8.2.27, quercetin-3-sulfate 4'-sulfotransferase.
Class: Transferases (EC 2.-.-.-) > Transferring sulfur-containing groups (EC 2.8.-.-) > Sulfotransferases (EC 2.8.2.-)
